Pathway: dUMP biosynthesis
Organism: Fowl adenovirus A serotype 1 (strain CELO / Phelps) (FAdV-1) (Avian adenovirus gal1 (strain Phelps))

Class: Pyrimidine metabolism

Sub-pathway: dUMP from dCTP (dUTP route)
Step 2 of 2: Deoxyuridine 5'-triphosphate nucleotidohydrolase, gene 1, UniProt Q89662, EC 3.6.1.23
  dUTP + H2O = dUMP + diphosphate + H(+) [RHEA:10248]
  Cofactors: Mg(2+)
